Organism: Homo sapiens
EC: 2.1.1.319
Specific function: Arginine methyltransferase that methylates (mono and asymmetric dimethylation) the guanidino nitrogens of arginyl residues present in proteins such as ESR1, histone H2, H3 and H4, PIAS1, HNRNPA1, HNRNPD, NFATC2IP, SUPT5H, TAF15 and EWS. Constitutes the main enzyme that mediates monomethylation and asymmetric dimethylation of histone H4 'Arg-4' (H4R3me1 and H4R3me2a, respectively), a specific tag for epigenetic transcriptional activation. Together with dimethylated PIAS1, represses STAT1 transcriptional activity, in the late phase of interferon gamma (IFN-gamma) signaling. May be involved in the regulation of TAF15 transcriptional activity, act as an activator of estrogen receptor (ER)-mediated transactivation, play a key role in neurite outgrowth and act as a negative regulator of megakaryocytic differentiation, by modulating p38 MAPK pathway. Methylates FOXO1 and retains it in the nucleus increasing its transcriptional acivity.
Domains: Methyltransf_31 (PF13847)

## Reactions
S-Adenosylmethionine + arginine-[histone] = S-Adenosylhomocysteine + N(omega)-methyl-arginine-[histone] (experimental data)

## Associated metabolites
S-Adenosylmethionine; S-Adenosylhomocysteine

## Gene Ontology
Biological process: cell surface receptor signaling pathway; in utero embryonic development; neuron projection development; negative regulation of megakaryocyte differentiation
Cellular component: nucleus; cytoplasm; nucleoplasm; cytosol
Molecular function: histone methyltransferase activity (H4-R3 specific)

Protein: Protein arginine N-methyltransferase 1 (gene PRMT1, UniProt Q99873, HMDBP11614, locus 19q13.3); also called Histone-arginine N-methyltransferase PRMT1, Interferon receptor 1-bound protein 4